Acrylonitrile
organism not stated, Comparative Toxicogenomics Database, MeSH D000181

Acrylonitrile affects the activity of protein:
- ACP2, MPO (PMID 1964927)
